Organism: Bacillus cereus (strain ATCC 10987 / NRS 248)

Member: Processive diacylglycerol beta-glucosyltransferase, gene ugtP (BCE_0565), UniProt Q73DZ5, EC 2.4.1.315
  a 1,2-diacyl-3-O-(beta-D-glucopyranosyl)-sn-glycerol + UDP-alpha-D-glucose = a 1,2-diacyl-3-O-(beta-D-Glc-(1->6)-beta-D-Glc)-sn-glycerol + UDP + H(+) [RHEA:39031]
  a 1,2-diacyl-3-O-(beta-D-Glc-(1->6)-beta-D-Glc)-sn-glycerol + UDP-alpha-D-glucose = a 1,2-diacyl-3-O-(beta-D-Glc-(1->6)-beta-D-Glc-(1->6)-beta-D-Glc)-sn-glycerol + UDP + H(+) [RHEA:39027]
  a 1,2-diacyl-sn-glycerol + UDP-alpha-D-glucose = a 1,2-diacyl-3-O-(beta-D-glucopyranosyl)-sn-glycerol + UDP + H(+) [RHEA:17285]
  Location: Cell membrane
  Evidence for the pathway: by sequence model

Pathway: diglucosyl-diacylglycerol biosynthesis (glycolipid metabolism) in Bacillus cereus (strain ATCC 10987 / NRS 248).
